Pathway figure: Schematic diagram of NFKB pathway
Paper: Research Progress on Signaling Pathway-Associated Oxidative Stress in Endothelial Cells. Ying Liang, et al. Oxid Med Cell Longev. 2017;2017:7156941. PMC5414589, F2
Text mining of the figure suggests these Homo sapiens genes: CHUK, IKBKB, RELA, SYT1, GORASP1, WNK1, CD40, ARHGEF7, ASCC1, H3P40, NFKB1

Caption: Schematic diagram of NF-κB pathway. The → indicates activation or induction, and the “⊢” indicates inhibition. Under oxidative stress conditions, p65/p50 NF-κB is activated. Meanwhile, IκB kinase promotes the phosphorylation of IκB, causing IκB to separate from NF-κB. Then, NF-κB is translocated from the cytoplasm to the nucleus, where it is involved in the regulation of cell proliferation and survival.
